Convergence of pathogenic mechanisms?
Diabetic neuropathy and neuropathic pain: a (con)fusion of pathogenic mechanisms?. Nigel A. Calcutt. Pain. ;161(Suppl 1):S65-S86. PMC7521457, F3

There is accumulating evidence that the primary initiators of pathogenic cascades leading to diabetic neuropathy, impaired insulin signaling, hyperglycemia and dyslipidemia share a common pathway through disruption of mitochondrial bioenergetics.

Possible Homo sapiens genes, matched automatically to the figure's text: PPARGC1A, PRKAA1, PRKAA2, PRKAB1, PRKAB2, PRKAG1, PRKAG2, PRKAG3, ATP8A2
